MNXR193817: reaction in the MetaNetX namespace

Reaction: arsenic trioxide (MNXM119353) [side 1] = arsenic trioxide (MNXM119353) [side 2]
Mass and charge balanced. Transport between compartments.

The same reaction in each source database:
- MetaCyc RXN-22321: arsenic trioxide [inside] <=> arsenic trioxide [outside]
